ACD: pathway-derived functional interactions
Reactome functional interaction network. Organism: Homo sapiens.

- ACD acts on [catalysis, same complex, shared input] PCNA.
- ACD acts on and is acted on by [activation, catalysis, same complex, shared input] CTC1, STN1, TEN1.
- ACD inhibits (-) [inhibition] POLR2A, POLR2B, POLR2C, POLR2D, POLR2E, POLR2F, POLR2G, POLR2H, POLR2I, POLR2J, POLR2K, POLR2L.
- ACD is acted on by [activation, catalysis] ANKRD28, PPP6C, PPP6R3, WRN.
- ACD is acted on by [activation, same complex, shared input] ATRX, DAXX.
- ACD is acted on by [catalysis] BLM, FEN1, LIG1, PIF1.
- ACD is functionally linked, without direction, to [catalysis, inhibition] CDK2.
- ACD is functionally linked, without direction, to [same complex, shared input] DKC1, DNA2, GAR1, H3-3A, H3-4, H4C1, LMNA, LMNB1, NEIL3, NHP2, NOP10, POLA1, POLA2, POLD1, POLD2, POLD3, POLD4, POT1, PRIM1, PRIM2, RAD21, REC8, RFC1, RFC2, RFC3, RFC4, RFC5, RPA1, RPA2, RPA3, RTEL1, SMC1A, SMC1B, SMC3, STAG1, STAG2, STAG3, SUN1, SUN2, SYCP2, SYCP3, SYNE1, SYNE2, TERF1, TERF2, TERF2IP, TERT, TINF2, WRAP53.